A KEGG ortholog group

The ortholog described above: Marseillevirus putative RNA methyltransferase
KEGG ortholog K26715
